Calcium
Cricetulus griseus, Comparative Toxicogenomics Database, MeSH D002118

Calcium binds to protein:
- PAM (PMID 16704972)

Interactions in context:
- PRKD1 mutant form inhibits the reaction [Capsaicin results in increased uptake of Calcium] (PMID 15471852)
- TRPM2 protein affects the transport of Calcium (PMID 16933200)

Effects on cell and tissue processes:
- Calcium results in increased micronucleus organization, in CHO Cells (PMID 9057100)
- [Quin2 binds to Calcium] inhibits the reaction [arsenite results in increased micronucleus organization], in CHO Cells (PMID 9057100)
